Possible Homo sapiens genes, matched automatically to the figure's text: MAPK10, MAPK9, MAPK8, APAF1

Caption: Pathways of protein misfolding that lead to cell death. Nascent unfolded polypeptides enter the ER and interact with chaperones and catalysts of protein folding to mature into compact, thermodynamically favorable structures, () and (). Failure of this process results in persistence of misfolded polypeptide-chaperone complexes () or extraction of soluble, misfolded protein from the ER and degradation through ERAD I (). Formation of insoluble protein aggregates () requires clearance by autophagy (). ER stress stimuli impair polypeptide folding and induce adaptive increases in chaperones and catalysts within the ER lumen through UPR sensor activation. Chronic or overwhelming stimuli elicit a number of apoptotic signals including oxidative stress, JNK activation, CHOP expression, cleavage of caspase 12, and activation of the intrinsic mitochondrial-dependent cell death pathway ().
Paper: The Unfolded Protein Response: A Pathway That Links Insulin Demand with β-Cell Failure and Diabetes. Donalyn Scheuner, et al. Endocr Rev. 2008 May;29(3):317-333. PMC2528859, F3
Pathway figure: Pathways of protein misfolding that lead to cell death
